Set: PHOTOSYNTHESIS_LIGHT_REACTIONS
Species: Arabidopsis thaliana
Database: PlantGSEA
Description: photosynthesis light reactions
Collection: other

Genes (27):
NPQ4, PnsL2, PnsL3, PQL3, PSAD-1, PSAD-2, PSAE-1, PSAE-2, PSAF, PSAG, PSAH-1, PSAH2, PSAK, PSAL, PSAN, PSAO, PSBO1, PSBO2, PSBP-1, PSBQ-2, PSBQA, PSBR, PSBTN, PSBW, PSBX,
PSBY, PSI-P
